Glyoxylate and dicarboxylate metabolism in Rickettsia helvetica
Subsystem of Lesiczka2024 - Genome-scale metabolic model of Rickettsia helvetica (BioModels MODEL2404170002), a genome-scale metabolic model of Rickettsia helvetica. It holds 9 reactions and 8 genes.
The model assigns no subsystems; reactions are grouped by the KEGG pathway of their KEGG reaction, so a group may be only a fragment of its pathway.

- 2 Acetyl-CoA <=> Acetoacetyl-CoA + CoA in the cytosol. Acetyl-CoA C-acetyltransferase (EC 2.3.1.9), encoded by Ir9_Rh_00257 or Ir9_Rh_00258.
- 4 Hydroxy 2 oxoglutarate <=> Glyoxylate + Pyruvate in the cytosol. 2-dehydro-3-deoxy-phosphogluconate aldolase (EC 4.1.3.16, 4.1.3.42), no gene assigned.
- Glyoxylate + H2O + O2 => Hydrogen peroxide + H+ + Oxalate in the cytosol. Glyoxylate dehydrogenase (EC 1.2.3.5), encoded by Ir9_Rh_01387.
- L-Serine + 5,6,7,8-Tetrahydrofolate <=> Glycine + H2O + 5,10-Methylenetetrahydrofolate in the cytosol. Glycine hydroxymethyltransferase, reversible (EC 2.1.2.1), encoded by Ir9_Rh_00267.
- Glycine + NAD+ + 5,6,7,8-Tetrahydrofolate => CO2 + 5,10-Methylenetetrahydrofolate + NADH + Ammonium in the cytosol. Glycine Cleavage System (EC 1.4.4.2, 1.8.1.4, 2.1.2.10), encoded by Ir9_Rh_01365.
- L-Malate + NAD+ <=> H+ + NADH + Oxaloacetate in the cytosol. Malate dehydrogenase (EC 1.1.1.299, 1.1.1.37), encoded by Ir9_Rh_01136.
- Acetyl-CoA + H2O + Oxaloacetate => Citrate + CoA + H+ in the cytosol. Citrate synthase (EC 2.3.3.1, 2.3.3.16, 2.3.3.3), encoded by Ir9_Rh_00450.
- Citrate <=> Cis-Aconitate + H2O in the cytosol. Aconitase (half-reaction A, Citrate hydro-lyase) (EC 4.2.1.3), encoded by Ir9_Rh_00351.
- Cis-Aconitate + H2O <=> Isocitrate in the cytosol. Aconitase (half-reaction B, Isocitrate hydro-lyase) (EC 4.2.1.3), encoded by Ir9_Rh_00351.